Organism: Synechococcus sp. (strain WH7803)

Sub-pathway: (R)-pantothenate from (R)-pantoate and beta-alanine
Step 1 of 1: Bifunctional pantoate ligase/cytidylate kinase, gene panC/cmk (SynWH7803_0474), UniProt A5GIY5, EC 6.3.2.1, 2.7.4.25
  (R)-pantoate + beta-alanine + ATP = (R)-pantothenate + AMP + diphosphate + H(+) [RHEA:10912]
  CMP + ATP = CDP + ADP [RHEA:11600]
  dCMP + ATP = dCDP + ADP [RHEA:25094]
  Location: Cytoplasm
  Function: Catalyzes the condensation of pantoate with beta-alanine in an ATP-dependent reaction via a pantoyl-adenylate intermediate.
  Function: Catalyzes the transfer of a phosphate group from ATP to either CMP or dCMP to form CDP or dCDP and ADP, respectively.
  Evidence for the pathway: by sequence model

Pathway: (R)-pantothenate biosynthesis (cofactor biosynthesis) in Synechococcus sp. (strain WH7803).
